GPALPP1 (Homo sapiens): relations recorded in Comparative Toxicogenomics Database
Pathway Commons computed the links between genes from records about chemicals. Many just mean that two genes share a chemical or a treatment in the cited papers.

GPALPP1 has its expression controlled by INS [PMID 28628672]; NOG [PMID 27188386].
GPALPP1 is affected by 3-isobutyl-1-methyl-7H-xanthine [PMID 28628672]; 4,4'-sulfonyldiphenol [PMID 28628672]; FR900359 [PMID 37730182]; Lactic Acid [PMID 30851411]; Resveratrol [PMID 23557933]; all-trans-retinoic acid [PMID 33167477]; benzo[a]pyrene [PMID 27901495]; bisphenol A [PMID 28628672]; butanal [PMID 26079696]; dexamethasone [PMID 28628672]; dorsomorphin [PMID 27188386]; indometacin [PMID 28628672]; phenylmercury acetate [PMID 26272509, 27188386]; urethane [PMID 28818685]; valproic acid [PMID 23179753, 24383497, 24935251, 25979313, 26272509, 27188386 and 1 more].